Regulated operon: hpr
Species: Bacillus subtilis 168
Database: DBTBS 4.1

Genes
Genes Synonyms Direction Genome position Function COG ID
hpr scoC, catA - 1073106..1073717 COG1846K

Operon evidence: Northern blotting (750 bp transcript); downstream gene is on the opposite strand
Reference: Kawachi E, et al. (2005), Perego M & Hoch JA (1988)

Promoters

Binding factor Regulation Location Absolute position Binding seq.(cis-element) Experimental evidence
AbrB Positive ND ND ND Strauch MA, et al. (1989): GS
YbaL Negative ND ND ND Ogura M, et al. (2004): DB NB RG
SenS Positive ND ND ND Kawachi E, et al. (2005): DB RG NB
SigA Promoter -50:+10 1073745..1073804 TATTAAAAAATTCTTACATTTTCATCTTTATTAATCTTTATTTTATTGGCATAATAGAGA Abe, S et al. (2009): PE

Terminator

No Data
